Model for merozoite invasion

Organism: Plasmodium falciparum 3D7
Source: Malaria Parasite Metabolic Pathways (MPMP)

Roles in the map and the genes that fill them:
- AMA1: PF3D7_1133400 (apical membrane antigen 1)
- MSP1: PF3D7_0930300 (merozoite surface protein 1)
- Rh4: PF3D7_0424200 (reticulocyte binding protein homologue 4)
- Rh5: PF3D7_0424100 (reticulocyte binding protein homologue 5)
- RIPR: PF3D7_0323400 (Rh5 interacting protein)
- RON2: PF3D7_1452000 (rhoptry neck protein 2)
- RON4: PF3D7_1116000 (rhoptry neck protein 4)
- RON5: PF3D7_0817700 (rhoptry neck protein 5)

Category: Cell-Cell Interactions > Invasion
